Relations of Homo sapiens REXO6P in Comparative Toxicogenomics Database, through Pathway Commons
Pathway Commons computed the links between genes from records about chemicals. Many just mean that two genes share a chemical or a treatment in the cited papers.

REXO6P has its expression controlled by NOG [PMID 27188386].
REXO6P is affected by dorsomorphin [PMID 27188386]; valproic acid [PMID 23179753, 24383497, 26272509, 27188386].